Regulon: PhrR regulon
Organism: Shewanella oneidensis MR-1
Source: RegPrecise 3
Regulator type: Transcription factor
Regulation mode: repressor
Size: 12 genes in 2 operons
Method: comparative genomics reconstruction; positions are relative to the first gene's start codon
Biological process: Light-dependent DNA repair
Effector: Blue light; Adenosylcobalamin
Regulator family: MerR
Regulator locus tag: SO3385
Regulog: PhrR - Shewanellaceae

Regulated operons:
Operon SO3420
  Site: AGTACATTAAGTTAATTTGTGTACA at -70 (score 6.5)
  SO3420: cytochrome c, class II
Operon COG3272-phrR-phr-PF10184-PF00106-PF01593-PF07103-PF02353-PF11086-FIG026291-FIG002577
  Sites: TGTACAAAAACTTGATCCTTGTACA at -70 (score 6.6); GATACAAGGAATCTCATTATGTACA at -18 (score 4.8)
  COG3272 (SO3386): COG1683: Uncharacterized conserved protein / COG3272: Hypothetical protein YbgA
  phrR (SO3385): Transcriptional regulator, MerR family, associated with photolyase
  phr (SO3384): Deoxyribodipyrimidine photolyase (EC 4.1.99.3)
  PF10184 (SO3383): Protein of unknown function DUF2358
  PF00106 (SO3382): Oxidoreductase, short-chain dehydrogenase/reductase family (EC 1.1.1.-)
  PF01593 (SO3381): Flavin containing amine oxidoreductase
  PF07103 (SO3380): Protein of unknown function DUF1365
  PF02353 (SO3379): S-adenosyl-L-methionine dependent methyltransferase, similar to cyclopropane-fatty-acyl-phospholipid synthase
  PF11086 (SO3378): Protein of unknown function DUF2878
  FIG026291 (SO3377): FIG026291: Hypothetical periplasmic protein
  FIG002577 (SO3376): FIG002577: Putative lipoprotein precursor
